Candidate Homo sapiens genes, from OCR of the figure and alias matching: SMN1, CMPK2, IRF1, NLRP3, IL18

Caption: NLRP3 inflammasome activation via mitochondrial stress. After TLR4 recognition of a ligand, two main pathways are activated: the NF-κB pathway in an early phase, via MyD88 (not shown), and the IRF1, via TRIF. IRF1 triggers the transcription of CMPK2, a rate-limiting enzyme that supplies deoxyribonucleotides for mtDNA synthesis. CMPK2 translocates to the mitochondria, where it is involved in mtDNA synthesis. Upon mitochondrial stress, mitochondria produce ROS, which promote mtDNA oxidation. Ox-mtDNA is then broken into small fragments that are released into the cytosol, where they potentiate the activation of the NLRP3 inflammasome leading to more conversion of pro-IL-1β in IL-1β. Simultaneously, cardiolipin moves from the inner mitochondrial membrane to the outer surface where it binds to the LRR domain (not shown) and activates the NLRP3 inflammasome activity. Created with BioRender.com.
Paper: NLRP3 Inflammasome and Allergic Contact Dermatitis: A Connection to Demystify. Ana Isabel Sebastião, et al. Pharmaceutics. 2020 Sep;12(9):867. PMC7560080, F5
Pathway figure: NLRP3 inflammasome activation via mitochondrial stress
